Regulon: walR regulon
Species: Bacillus subtilis 168
Database: SubtiWiki
Description: two-component response regulator (OmpR family)
Regulator gene: two-component response regulator [YycF]
Function: control of cell wall metabolism
Locus: BSU_40410
References: PMID 17581128, 10878122, 12950927, 23199363

Activated targets (20):
Operon mreBH-ykpC
  - mreBH (BSU_14470), cell shape-determining protein
  - ykpC (BSU_14460), unknown
- cwlO (BSU_34800), endopeptidase-type autolysin
- ydjM (BSU_06250), unknown
Operon tagA-tagB
  - tagA (BSU_35750), UDP-N-acetyl-D-mannosamine transferase
  - tagB (BSU_35760), putative CDP-glycerol:glycerol phosphate glycerophosphotransferase
- yocH (BSU_19210), peptidoglycan hydrolase
Operon tagD-tagE-tagF-tagG-tagH
  - tagD (BSU_35740), glycerol-3-phosphate cytidylyltransferase
  - tagE (BSU_35730), UDP-glucose:polyglycerol phosphate glucosyltransferase
  - tagF (BSU_35720), CDP-glycerol:polyglycerol phosphate glycero-phosphotransferase
  - tagG (BSU_35710), ABC transporter for teichoic acid translocation (permease)
  - tagH (BSU_35700), ABC transporter for teichoic acid translocation (ATP-binding protein)
Operon ftsA-ftsZ
  - ftsA (BSU_15280), cell division protein, member of the divisome
  - ftsZ (BSU_15290), cell-division initiation protein (septum formation), member of the divisome
Operon ykzS-ykvT
  - ykzS (BSU_13819), unknown
  - ykvT (BSU_13820), unknown
Operon sigI-rsgI
  - sigI (BSU_13450), RNA polymerase sigma factor SigI
  - rsgI (BSU_13460), anti-sigma factor
- lytE (BSU_09420), cell wall hydrolase (major autolysin),endopeptidase-type autolysin
Operon ydjM-ydjN
  - ydjN (BSU_06260), unknown

Repressed targets (5):
- pdaC (BSU_12100), polysaccharide deacetylase C
Operon wapA-wapI
  - wapA (BSU_39230), cell wall-associated protein precursor
  - wapI (BSU_39220), immunity protein
- iseA (BSU_18380), inhibitor of autolysins
- sasA (BSU_38480), (p)ppGpp synthetase

Targets with no stated sign (19):
Operon yybN-yybM-yybL-yybK-yybJ
  - yybN (BSU_40580), unknown: Additional members of the WalR bindome
  - yybM (BSU_40590), unknown: Additional members of the WalR bindome
  - yybL (BSU_40600), ABC transporter (permease): Additional members of the WalR bindome
  - yybK (BSU_40610), ABC transporter (membrane protein): Additional members of the WalR bindome
  - yybJ (BSU_40620), ABC transporter (ATP-binding protein): Additional members of the WalR bindome
- yfiY (BSU_08440), ABC transporter for the siderophore schizokinen and arthrobactin (binding protein): Additional members of the WalR bindome
- pbpH (BSU_13980), penicillin-binding protein H: Additional members of the WalR bindome
- oppA (BSU_11430), oligopeptide ABC transporter (binding protein): Additional members of the WalR bindome
Operon epeX-epeE-epeP-epeA-epeB
  - epeX (BSU_40180), secreted antimicrobial peptide: Additional members of the WalR bindome
  - epeE (BSU_40170), radical SAM epimerase: Additional members of the WalR bindome
  - epeP (BSU_40160), membrane protease: Additional members of the WalR bindome
  - epeA (BSU_40150), ABC transporter, ATP-binding protein: Additional members of the WalR bindome
  - epeB (BSU_40140), ABC transporter, permease: Additional members of the WalR bindome
- btr (BSU_01640), transcription activator (AraC family): Additional members of the WalR bindome
- dacA (BSU_00100), penicillin-binding protein 5, D-alanyl-D-alanine carboxypeptidase: Additional members of the WalR bindome
Operon yfmB-fecC
  - yfmB (BSU_07530), unknown: Additional members of the WalR bindome
  - fecC (BSU_07520), iron/ citrate ABC transporter (binding protein): Additional members of the WalR bindome
- cspB (BSU_09100), major cold-shock protein: Additional members of the WalR bindome
- kbaA (BSU_01560), effector of KinB activity: Additional members of the WalR bindome
